ModelSEED biochemistry: compounds

O-acyltropines (cpd27698): formula C9H15NO2R, charge 1; SMILES *C(=O)OC1CC2CCC(C1)[NH+]2C; synonyms an O-acyltropine; MetaCyc O-acyltropines; reaction: Tropine + ACYL-COA <=> CoA + O-acyltropines (rxn25486)
O-mannopyranosyl-alpha-13-O-mannopyranos (cpd27699): formula C38H65NO31, charge 0; SMILES CC(=O)N[C@H]1[C@@H](OC[C@H]2O[C@H](OC[C@H]3O[C@@H](O)[C@@H](O)[C@@H](O[C@H]4O[C@H](CO)[C@@H](O)[C@H](O[C@H]5O[C@H](CO)[C@@H](O)[C@H](O)[C@@H]5O)[C@@H]4O)C3O)[C@@H](O)[C@@H](O)[C@@H]2O)O[C@H](CO)C(O[C@@H]2O[C@H](CO)[C@@H](O)[C@H](O)[C@@H]2O)[C@@H]1O; InChIKey PEUZRRLTMGKWMA-DWMVHJGWSA-N; synonyms O-mannopyranosyl-alpha-1,3-[O-mannopyranosyl-alpha-1,3-(O-mannopyranosyl-alpha-1,6)-O-mannopyranosyl-alpha-1,6]-O-mannopyranosyl-beta-1,4-N-acetyl-D-glucosamine; MetaCyc O-mannopyranosyl-alpha-13-O-mannopyranos; reaction: UDP-N-acetylglucosamine + O-mannopyranosyl-alpha-13-O-mannopyranos <=> UDP + H+ + CPD-13941 (rxn17555)
O-phospho-phospho-alpha-glucans (cpd27701): formula C24H38O27P2R2, charge -4; SMILES *O[C@H]1O[C@H](CO)[C@@H](O[C@H]2O[C@H](COP(=O)([O-])[O-])[C@@H](O[C@H]3O[C@H](CO)[C@@H](O[C@H]4O[C@H](CO)[C@@H](O*)[C@H](O)[C@H]4O)[C@H](O)[C@H]3O)[C@H](OP(=O)([O-])[O-])[C@H]2O)[C@H](O)[C@H]1O; synonyms 3-O-phospho-[6-O-phospho-alpha-glucan]; MetaCyc O-phospho-phospho-alpha-glucans; reaction: H2O + ATP + Phospho-alpha-glucans <=> Phosphate + AMP + 2 H+ + O-phospho-phospho-alpha-glucans (rxn17728)
O-phospho-tau-proteins (cpd27702): synonyms an O-phospho-tau protein; MetaCyc O-phospho-tau-proteins; reaction: ATP + Tau-proteins <=> ADP + O-phospho-tau-proteins (rxn27273)
OLIGOPHOSPHATE (cpd27705): formula HO6P2R, charge -2; SMILES *P(=O)([O-])OP(=O)([O-])O; synonyms an oligophosphate; MetaCyc OLIGOPHOSPHATE; reaction: H2O + Polyphosphates <=> OLIGOPHOSPHATE (rxn19650)
Oligo-ADP-Rib (cpd27718): MetaCyc Oligo-ADP-Rib; reaction: H2O + Poly-ADP-Riboses <=> ADPribose + Oligo-ADP-Rib (rxn17924)
Oligomers-Of-16beta-D-Glucans (cpd27719): formula C12H20O11R2, charge 0; SMILES *OC[C@H]1O[C@@H](OC[C@H]2O[C@@H](O*)[C@H](O)[C@@H](O)[C@@H]2O)[C@H](O)[C@@H](O)[C@@H]1O; synonyms a (1->6)-beta-linked oligosaccharide; MetaCyc Oligomers-Of-16beta-D-Glucans; reaction: 1-6-beta-D-Glucan <=> Oligomers-Of-16beta-D-Glucans (rxn17990)
Oligosaccharide-With-Galactoses (cpd27723): formula C18H30O16R2, charge 0; SMILES *O[C@@H]1O[C@H](CO)[C@H](O[C@@H]2O[C@H](CO)[C@H](O[C@@H]3O[C@H](CO)[C@H](O*)[C@H](O)[C@H]3O)[C@H](O)[C@H]2O)[C@H](O)[C@H]1O; MetaCyc Oligosaccharide-With-Galactoses
Oligosaccharides-4-deoxy-L-erythrohex (cpd27725): formula C6H6O6R, charge -1; SMILES *OC1OC(C(=O)[O-])=C[C@H](O)[C@@H]1O; MetaCyc Oligosaccharides-4-deoxy-L-erythrohex; reaction: Polysaccharides-mannuronate-residues <=> H2O + Oligosaccharides-4-deoxy-L-erythrohex (rxn18953)
Omega-carboxyacyl-CoAs (cpd27726): formula C23H31N7O19P3RS, charge -5; SMILES CC(C)(COP(=O)([O-])OP(=O)([O-])OC[C@H]1O[C@@H](n2cnc3c(N)ncnc32)[C@H](O)[C@@H]1OP(=O)([O-])[O-])[C@@H](O)C(=O)NCCC(=O)NCCSC(=O)*C(=O)[O-]; synonyms an omega-carboxyacyl-CoA; omega-dicarboxyl-CoA; MetaCyc Omega-carboxyacyl-CoAs; ChEBI 133241; reaction: ATP + CoA + Alpha-omega-dicarboxylates <=> PPi + AMP + H+ + Omega-carboxyacyl-CoAs (rxn19476)
Organo-Sulfates (cpd27727): formula O4RS, charge -1; SMILES *OS(=O)(=O)[O-]; synonyms alkyl sulfate; an organosulfate; MetaCyc Organo-Sulfates; reaction: 3-phosphoadenylylsulfate + Alcohols <=> Adenosine 3-5-bisphosphate + H+ + Organo-Sulfates (rxn19109)
Orthophosphoric-Monoesters (cpd27729): formula HO4PR, charge -1; SMILES *OP(=O)([O-])O; synonyms an orthophosphoric monoester; MetaCyc Orthophosphoric-Monoesters; reaction: H2O + Orthophosphoric-Monoesters <=> Phosphate + H+ + Alcohols (rxn19037)
Ox-Hybrid-Cluster-Proteins (cpd27733): synonyms an oxidized hybrid-cluster protein; hybrid-cluster proteinox; oxidized hybrid-cluster protein; MetaCyc Ox-Hybrid-Cluster-Proteins; reaction: NADH + Ox-Hybrid-Cluster-Proteins <=> NAD + Red-Hybrid-Cluster-Proteins (rxn26036)
Oxidized-Transferrins (cpd27752): synonyms an oxidized transferrin; transferrin[Fe(III)]2; MetaCyc Oxidized-Transferrins; reaction: NAD + Reduced-Transferrins <=> NADH + H+ + Oxidized-Transferrins (rxn19479)
Oxidized-ferredoxins (cpd27757): formula Fe2R8S2, charge 6; SMILES *[*][Fe+3]1([*]*)[S][Fe+3]([*]*)([*]*)[S]1; synonyms an oxidized ferredoxin; an oxidized ferredoxin [iron-sulfur] cluster; MetaCyc Oxidized-ferredoxins; takes part in 388 reactions
Oxyhemoglobins (cpd27767): formula C40H39R2FeN7O7-, charge -1; SMILES *[NH2+][C@@H](Cc1c[nH]c[n]1[Fe-2]123([O]O)[n]4c5cc6c(C)c(CCC(=O)[O-])c(cc7c(CCC(=O)[O-])c(C)c(cc8c(C=C)c(C)c(cc4c(C=C)c5C)[n+]81)[n]72)[n+]63)C(*)=O; synonyms an oxyhemoglobin; MetaCyc Oxyhemoglobins; reaction: O2 + H+ + Ferrohemoglobins <=> Oxyhemoglobins (rxn21493)
p-chlorophenylalanine (cpd27768): formula C9H10ClNO2, charge 0, mass 199.0; SMILES [NH3+]C(Cc1ccc(Cl)cc1)C(=O)[O-]; InChIKey NIGWMJHCCYYCSF-UHFFFAOYSA-N; MetaCyc P-CHLOROPHENYLALANINE
4-nitrophenyl acetate (cpd27769): formula C8H7NO4, charge 0, mass 181.0; SMILES CC(=O)Oc1ccc([N+](=O)[O-])cc1; InChIKey QAUUDNIGJSLPSX-UHFFFAOYSA-N; synonyms 4-nitrophenyl ethanoate; acetic acid p-nitrophenyl ester; acetic acid, 4-nitrophenyl ester; p-acetoxynitrobenzene; p-nitrophenol acetate; p-nitrophenyl acetate; p-nitrophenyl acetate (VAN); pNP-acetate; MetaCyc P-NITROPHENYL-ACETATE
P-Nitrophenyl-5-Nucleotides (cpd27770): formula C11H11NO8PR2, charge -1; SMILES *[C@@H]1[C@H](O)[C@@H](COP(=O)([O-])Oc2ccc([N+](=O)[O-])cc2)O[C@H]1*; synonyms a p-nitrophenyl 5'-nucleotide; MetaCyc P-Nitrophenyl-5-Nucleotides; reaction: H2O + P-Nitrophenyl-5-Nucleotides <=> H+ + PNP + Nucleoside-Monophosphates (rxn18185)
P1,P4-bis(5'-nucleosyl) tetraphosphate (cpd27771): formula C10H16O19P4R2, charge -4; SMILES *[C@@H]1O[C@H](COP(=O)([O-])OP(=O)([O-])OP(=O)([O-])OP(=O)([O-])OC[C@H]2O[C@@H](*)[C@H](O)[C@@H]2O)[C@@H](O)[C@H]1O; MetaCyc P1P4-BIS5-NUCLEOSYL-TETRAPHOSPHATE
P4,i (cpd27773): formula HO13P4, charge -5, mass 338.0; SMILES O=P([O-])([O-])OP(=O)([O-])OP(=O)([O-])OP(=O)([O-])O; InChIKey YDHWWBZFRZWVHO-UHFFFAOYSA-I; synonyms inorganic open chain tetrapolyphosphate; tetraphosphate; MetaCyc P4I
PAP-malonyl-CoA (cpd27775): formula C34H44N12O28P5S, charge -7, mass 1250.0; SMILES CC(C)(COP(=O)([O-])OP(=O)([O-])OC[C@H]1O[C@@H](n2cnc3c(N)ncnc32)[C@H](O)[C@@H]1OP(=O)([O-])[O-])[C@@H](O)C(=O)NCCC(=O)NCCSC(=O)CC(=O)OP(=O)([O-])OC[C@H]1O[C@@H](n2cnc3c(N)ncnc32)[C@H](O)[C@@H]1OP(=O)([O-])[O-]; InChIKey GDPPWWCQFSWQCJ-JFVUOWFBSA-G; synonyms adenosine-3',5'-diphosphate malonyl-CoA; MetaCyc PAP-MALONYL-COA
Pd++ (cpd27776): formula Pd, charge 2; SMILES [Pd+2]; InChIKey MUJIDPITZJWBSW-UHFFFAOYSA-N; synonyms Pd+2; Pd2+; PdII; MetaCyc PD+2
pentose-ring (cpd27779): formula C5H10O5, charge 0, mass 150.131; MetaCyc PENTOSE-RING
PEPTIDE-FORMYLKYNURENINE (cpd27780): formula C11H11N2O3R2, charge 1; SMILES *[NH2+][C@@H](CC(=O)c1ccccc1NC=O)C(*)=O; synonyms a [protein]-(2S)-2-amino-4-[2-(formamido)phenyl]-4-oxobutanoic acid; a [protein]-N-formyl-L-kynurenine; a [protein]-formylkynurenine; a peptide formylkynurenine; MetaCyc PEPTIDE-FORMYLKYNURENINE; reaction: O2 + PEPTIDE-TRYPTOPHAN <=> PEPTIDE-FORMYLKYNURENINE (rxn20512)
phenanthrene-ring (cpd27783): formula C14H10, charge 0, mass 178.233; MetaCyc PHENANTHRENE-RING
alpha-oxobenzeneacetaldehyde (cpd27784): formula C8H6O2, charge 0, mass 134.0; SMILES O=CC(=O)c1ccccc1; InChIKey OJUGVDODNPJEEC-UHFFFAOYSA-N; synonyms benzeneacetaldehyde, alpha-oxo-, monohydrate; benzoylcarboxaldehyde; benzoylformaldehyde; glyoxal, phenyl-; phenylethanedione; phenylglyoxal; MetaCyc PHENYLGLYOXAL
5-phenylhydantoin (cpd27785): formula C9H8N2O2, charge 0, mass 176.0; SMILES O=C1NC(=O)[C@@H](c2ccccc2)N1; InChIKey NXQJDVBMMRCKQG-SSDOTTSWSA-N; synonyms (5R)-5-phenylhydantoin; (5R)-5-phenylimidazolidine-2,4-dione; 5R-phenylhydantoin; D-5-phenylhydantoin; D-phenylhydantoin; phenylhydantoin; MetaCyc PHENYLHYDANTOIN; ChEBI 140750; reaction: H2O + 5-phenylhydantoin <=> H+ + corresponding carbamoyl amino acid (rxn26028)
(4-carboxylatophenyl)hydroxymercurate(1-) hydrogen (cpd27786): formula C7H5HgO3, charge -1, mass 340.0; SMILES O=C([O-])c1cc[c]([Hg][OH])cc1; InChIKey WMHRYLDWLOGHSG-UHFFFAOYSA-M; synonyms (p-carboxyphenyl)hydroxymercury; PHMB; mercurate(1-), (4-carboxylateophenyl)hydroxy-, hydrogen (9Cl); mercury, (p-carboxyphenyl)hydroxy-; p-hydroxymercuribenzoate; p-hydroxymercuribenzoic acid; MetaCyc PHMB
phosphate-group (cpd27787): formula HO4P, charge 0, mass 95.979; synonyms a phosphate group; MetaCyc PHOSPHATE-GROUP; reaction: ATP + CoA + 2-Furoate <=> ADP + 2-Furoyl-CoA + phosphate-group (rxn23379)
PHOSPHATIDYLCHOLINE (cpd27789): 
4'-phosphopantetheine group (cpd27792): formula C11H21N2O7PS, charge 0, mass 356.33; MetaCyc PHOSPHOPANTOTHEINE-GROUP
PHOSPHORHODOPSIN (cpd27793): synonyms a phosphorhodopsin; MetaCyc PHOSPHORHODOPSIN; reaction: ATP + Rhodopsins <=> ADP + PHOSPHORHODOPSIN (rxn17683)
PLASTOQUINOL-1 (cpd27796): formula C53H82O2, charge 0, mass 750.0; SMILES CC(C)=CCC/C(C)=C/CC/C(C)=C/CC/C(C)=C/CC/C(C)=C/CC/C(C)=C/CC/C(C)=C/CC/C(C)=C/CC/C(C)=C/Cc1cc(O)c(C)c(C)c1O; InChIKey IJBLJLREWPLEPB-IQSNHBBHSA-N; synonyms (all-E)-2,3-dimethyl-5-(3,7,11,15,19,23,27,31,35-nonamethyl-2,6,10,14,18,22,26,30,34-hexatricontanonaenyl)-1,4-benzenediol; 2,3-dimethyl-5-[(2E,6E,10E,14E,18E,22E,26E,30E)-3,7,11,15,19,23,27,31,35-nonamethylhexatriaconta-2,6,10,14,18,22,26,30,34-nonaen-1-yl]benzene-1,4-diol; PQ; Plastoquinol A; Plastoquinol-9; Plastoquinols; plastoquinol; plastoquinol-9; KEGG C16695; MetaCyc CPD-12829, PLASTOQUINOL-1, Plastoquinols; ChEBI 28026; obsolete
PLASTOQUINONE (cpd27797): formula C53H80O2, charge 0, mass 748.0; SMILES CC(C)=CCC/C(C)=C/CC/C(C)=C/CC/C(C)=C/CC/C(C)=C/CC/C(C)=C/CC/C(C)=C/CC/C(C)=C/CC/C(C)=C/CC1=CC(=O)C(C)=C(C)C1=O; InChIKey FKUYMLZIRPABFK-IQSNHBBHSA-N; synonyms (all-E)-2,3-dimethyl-5-(3,7,11,15,19,23,27,31,35-nonamethyl-2,6,10,14,18,22,26,30,34-hexatricontanonaenyl)-2,5-cyclohexadiene-1-4-dione; 2,3-dimethyl-5-(solanesyl)-1,4-benzoquinone; 2,3-dimethyl-5-[(2E,6E,10E,14E,18E,22E,26E,30E)-3,7,11,15,19,23,27,31,35-nonamethylhexatriaconta-2,6,10,14,18,22,26,30,34-nonaen-1-yl]cyclohexa-2,5-diene-1,4-dione; Kofler's quinone; PQ-9; PQ9; Plastoquinone A; Plastoquinone-9; KEGG C10385; MetaCyc PLASTOQUINONE, PLASTOQUINONE-9; ChEBI 28377; obsolete
p-nitrophenyl propionate (cpd27798): formula C9H9NO4, charge 0, mass 195.0; SMILES CCC(=O)Oc1ccc([N+](=O)[O-])cc1; InChIKey DCQWRDUXRZSWHI-UHFFFAOYSA-N; synonyms 4-nitrophenyl propanoate; pNP-propionate; MetaCyc PNP-PROPIONATE
POLY-OH-DEC-N (cpd27802): formula C30H54O7R, charge -1; SMILES *O[C@H](CCCCCCC)CC(=O)O[C@H](CCCCCCC)CC(=O)O[C@H](CCCCCCC)CC(=O)[O-]; synonyms a poly[(R)-3-hydroxydecanoate]; polyhydroxydecanoate; MetaCyc POLY-OH-DEC-N
RPP (cpd27804): formula C9H15O7P2, charge -3, mass 300.0; SMILES CC(C)=CCC/C=C/COP(=O)([O-])OP(=O)([O-])[O-]; InChIKey YJTQQQQPZUKKGG-GQCTYLIASA-K; synonyms polyprenyl-PPi; polyprenylpyrophosphate; MetaCyc POLYPRENYL-PPI
porphyrin-ring (cpd27806): formula C20H12N4, charge 0, mass 308.342; MetaCyc PORPHYRIN-RING
PROCOLLAGEN-L-LYSINE (cpd27811): formula C6H14N2OR2, charge 2; SMILES *[NH2+][C@@H](CCCC[NH3+])C(*)=O; synonyms a [procollagen]-L-lysine; an L-lysine-[procollagen]; MetaCyc PROCOLLAGEN-L-LYSINE; reaction: O2 + 2-Oxoglutarate + PROCOLLAGEN-L-LYSINE <=> CO2 + Succinate + PROCOLLAGEN-5-HYDROXY-L-LYSINE (rxn20611)
propionic anhydride (cpd27813): formula C6H10O3, charge 0, mass 130.0; SMILES CCC(=O)OC(=O)CC; InChIKey WYVAMUWZEOHJOQ-UHFFFAOYSA-N; MetaCyc PROPIONIC-ANHYDRIDE
PROTEIN-L-BETA-ISOASPARTATES (cpd27817): formula C4H5NO3R2, charge 0; SMILES *[NH2+]C(CC(*)=O)C(=O)[O-]; synonyms a [protein]-L-beta-isoaspartate; MetaCyc PROTEIN-L-BETA-ISOASPARTATES; reaction: S-Adenosyl-L-methionine + PROTEIN-L-BETA-ISOASPARTATES <=> S-Adenosyl-homocysteine + H+ + PROTEIN-L-BETA-ISOSPARTATE-METHYL-ESTERS (rxn17436)